Relations of Homo sapiens SLC7A14-AS1 in Comparative Toxicogenomics Database, through Pathway Commons

SLC7A14-AS1 is affected by S-(1,2-dichlorovinyl)-L-cysteine [PMID 35811015]; lipopolysaccharide [PMID 35811015].